Kinetic measurements of one enzymatic reaction
Homo sapiens: dipeptidyl-peptidase IV (EC 3.4.14.5), DPP8 (Q6V1X1). Source: Structures and mechanism of dipeptidyl peptidases 8 and 9, important players in cellular homeostasis and cancer (PMID 29382749).
  - forward direction
  - forward direction; inhibited by SLRFLYEG
  - forward direction; inhibited by 1G244
Homo sapiens: dipeptidyl-peptidase IV (EC 3.4.14.5), DPP9 (Q86TI2). Source: Structures and mechanism of dipeptidyl peptidases 8 and 9, important players in cellular homeostasis and cancer (PMID 29382749).
  - forward direction
  - forward direction; inhibited by SLRFLYEG

Reaction: H2O + Gly-Pro-7-amido-4-methylcoumarin <-> Gly-Pro + 7-Amino-4-methylcoumarin (SABIO-RK)